Organism: Campylobacter fetus subsp. fetus (strain 82-40)

Sub-pathway: AMP from ADP
Step 1 of 1: Adenylate kinase, gene adk (CFF8240_1197), UniProt A0RQ72, EC 2.7.4.3
  AMP + ATP = 2 ADP [RHEA:12973]
  Location: Cytoplasm
  Function: Catalyzes the reversible transfer of the terminal phosphate group between ATP and AMP. Plays an important role in cellular energy homeostasis and in adenine nucleotide metabolism.
  Evidence for the pathway: by sequence model

Sub-pathway: AMP from adenine
Step 1 of 1: Adenine phosphoribosyltransferase, gene apt (CFF8240_1169), UniProt A0RQ44, EC 2.4.2.7
  AMP + diphosphate = 5-phospho-alpha-D-ribose 1-diphosphate + adenine [RHEA:16609]
  Location: Cytoplasm
  Evidence for the pathway: by sequence model

Pathway: AMP biosynthesis via salvage pathway (purine metabolism) in Campylobacter fetus subsp. fetus (strain 82-40).
